Pathway: purine nucleotide biosynthesis
Organism: Escherichia coli O157:H7

Class: Purine metabolism

Regulator: HTH-type transcriptional repressor PurR, gene purR (Z2681), UniProt P0ACP8
  Function: Is the main repressor of the genes involved in the de novo synthesis of purine nucleotides, regulating purB, purC, purEK, purF, purHD, purL, purMN and guaBA expression. PurR is allosterically activated to bind its cognate DNA by binding the purine corepressors, hypoxanthine or guanine, thereby effecting transcription repression.
